EC 1.2.1.19: aminobutyraldehyde dehydrogenase (BRENDA) (part 2 of 4)

Metals and ions:
- no requirement for bivalent cations; Escherichia coli [Prieto 1987]
- Ca2+ no significant effect on the enzyme activity; Glycine max [Yin 2013]
- Mg2+ (10% activation by 2 mM observed with 0.1 mM capronaldehyde as substrate); Rattus norvegicus [Testore 1995]
- Mn2+ no significant effect on the enzyme activity; Glycine max [Yin 2013]

Activators (+):
- injury elicites increase in AMADH in both etiolated and green seedlings. Activity is localized in cortical parenchyma and epidermal cells adjacent to the wound site in spatial correlation with an intensive lignification; Pisum sativum [Petrivalsky 2007]
- dithiothreitol (4-8 mM, full reactivation after inactivation due to overnight dialysis against 50 mM phosphate pH 7); Rattus norvegicus [Testore 1995]

Inhibitors (-):
- addition of 4-aminobutyric acid, GABA, to the growth medium hardly affects growth of Corynebacterium glutamicum, since a half-inhibitory concentration of 1.1 M GABA is determined; Escherichia coli [Jorge 2016]
- isozyme PsAMADH 1 shows no substrate inhibition; Pisum sativum [Froemmel 2015]
- no substrate inhibition by betaine aldehyde, 3-pyridine carboxaldehyde, 4-pyridine carboxaldehyde, and 4-aminobutanal; Solanum lycopersicum [Kopecny 2013]
- 2,2-dimethyl-4-propionylaminobutanal (causes substrate inhibition at high concentration); Pisum sativum [Froemmel 2015]
- 2-Carboxy-2'-hydroxy-5'-sulfoformazylbenzene (zincon); Pseudomonas putida [Yorifuji 1986]
- 2-mercaptoethanol 66% inhibition at 1 mM; Glycine max [Yin 2013]
- 3-aminopropanal (substrate inhibition; substrate inhibition); Solanum lycopersicum [Kopecny 2013]
- 3-methyl-3-butyrylaminopropanal (causes substrate inhibition at high concentration); Pisum sativum [Froemmel 2015]
- 3-methyl-4-butyrylaminobutanal (causes substrate inhibition at high concentration); Pisum sativum [Froemmel 2015]
- 3-propionylaminopropanal (causes substrate inhibition at high concentration); Pisum sativum [Froemmel 2015]
- 4-acetamidobutanal (causes substrate inhibition at high concentration); Pisum sativum [Froemmel 2015]
- 4-aminobutanal (substrate inhibition); Solanum lycopersicum [Kopecny 2013]
- 4-guanidinobutyraldehyde (substrate inhibition; substrate inhibition); Solanum lycopersicum [Kopecny 2013]
- 4-propionylaminobutanal (causes substrate inhibition at high concentration); Pisum sativum [Froemmel 2015]
- acetaldehyde (strongly inhibits 4-aminobutyraldehyde oxidation); Rattus norvegicus [Testore 1995]
- Ba2+ 30% inhibition at 1 mM; Glycine max [Yin 2013]
- Cationic buffers; Rattus norvegicus [Testore 1999]
- Cu2+ complete inhibition at 1 mM; Glycine max [Yin 2013]
- EDTA has no significant effect on the enzyme activity; Glycine max [Yin 2013]
- EGTA 7.5% inhibition at 1 mM; Glycine max [Yin 2013]
- Hg2+ 62% inhibition at 1 mM; Glycine max [Yin 2013]
- iodoacetamide; Pseudomonas putida [Yorifuji 1986]
- ion-exchange resins; Rattus norvegicus [Testore 1999]
- L-cysteine 59% inhibition at 1 mM; Glycine max [Yin 2013]
- Mg2+ 70% inhibition at 1 mM; Glycine max [Yin 2013]
- monoiodoacetate (slowly); Pseudomonas putida [Yorifuji 1986]
- N,N,N-trimethyl-4-aminobutyraldehyde (substrate inhibition; substrate inhibition); Solanum lycopersicum [Kopecny 2013]
- N-ethylmaleimide; Pseudomonas putida [Yorifuji 1986]
- N-ethylmaleimide (inactivation ocurrs due to interaction with a cysteine residue located at or near the cofactor binding site of the enzyme molecule); Glycine max [Kang 1994]
- NADH; Glycine max, Rattus norvegicus [Kang 1994, Testore 1999]
- NADH (competitive inhibitor with respect to NAD+); Escherichia coli [Prieto 1987]
- Ni2+ complete inhibition at 1 mM; Glycine max [Yin 2013]
- p-chloromercuribenzoate; Pseudomonas putida [Yorifuji 1986]
- Pb2+ complete inhibition at 1 mM; Glycine max [Yin 2013]
- Zn2+ 92% inhibition at 1 mM; Glycine max [Yin 2013]

Ki:
- 0.09 mM for N,N,N-trimethyl-4-aminobutyraldehyde (pH 9.0, 37°C); Solanum lycopersicum [Kopecny 2013]
- 0.111 mM for 3-aminopropanal (pH 9.0, 37°C); Solanum lycopersicum [Kopecny 2013]
- 0.211 mM for 4-guanidinobutyraldehyde (pH 9.0, 37°C); Solanum lycopersicum [Kopecny 2013]
- 0.581 mM for 4-guanidinobutyraldehyde (pH 9.0, 37°C); Solanum lycopersicum [Kopecny 2013]
- 0.858 mM for 4-aminobutanal (pH 9.0, 37°C); Solanum lycopersicum [Kopecny 2013]
- 0.914 mM for 3-aminopropanal (pH 9.0, 37°C); Solanum lycopersicum [Kopecny 2013]
- 1.56 mM for N,N,N-trimethyl-4-aminobutyraldehyde (pH 9.0, 37°C); Solanum lycopersicum [Kopecny 2013]

KM:
- Michaelis-Menten kinetics; Malus domestica, Arabidopsis thaliana, Lycium ruthenicum [Zarei 2015, Zarei 2016, Liu 2018]
- Michaelis-Menten kinetics, except for LrAMADH1 on 4-aminobutyraldehyde; Lycium ruthenicum [Liu 2018]
- 0.0015 mM for 3-aminopropionaldehyde (37°C, pH 8.7); Avena sativa [Livingstone 2002]
- 0.002 mM for 4-Aminobutyraldehyde (37°C, pH 8.7); Avena sativa [Livingstone 2002]
- 0.003 mM for 4-guanidinobutyraldehyde (pH 9.0, 37°C); Zea mays [Kopecny 2013]
- 0.003 mM for capronaldehyde (same value with benzaldehyde, constant substrate 1 mM NAD+); Rattus norvegicus [Testore 1995]
- 0.00394 mM for 4-Aminobutyraldehyde (pH 8.0, 30°C, recombinant isozyme LrAMADH1); Lycium ruthenicum [Liu 2018]
- 0.004 mM for Valeraldehyde (constant substrate 1 mM NAD+); Rattus norvegicus [Testore 1995]
- 0.005 mM for 4-Aminobutyraldehyde (E3 isozyme); Homo sapiens [Kurys 1993]
- 0.005 mM for 4-guanidinobutyraldehyde (pH 9.0, 37°C); Zea mays [Kopecny 2013]
- 0.005 mM for Butyraldehyde (constant substrate 1 mM NAD+); Rattus norvegicus [Testore 1995]
- 0.006 mM for N,N,N-trimethyl-4-aminobutyraldehyde (pH 9.0, 37°C); Zea mays [Kopecny 2013]
- 0.007 mM for 4-guanidinobutyraldehyde (isozyme AMADH2, in 0.15 M Tris-HCl buffer (pH 9.0), at 20°C); Pisum sativum [Tylichova 2010]
- 0.00727 mM for 3-aminopropanal (isozyme PsAMADH 2, pH 9.0, 30°C); Pisum sativum [Froemmel 2015]
- 0.0086 mM for 3-aminopropanal (pH 9.8, temperature not specified in the publication, isozyme MdAMADH2); Malus domestica [Zarei 2015]
- 0.009 mM for 3-aminopropanal (pH 9.0, 37°C); Zea mays, Solanum lycopersicum [Kopecny 2013]
- 0.01 mM for 3-aminopropionaldehyde (isozyme AMADH2, in 0.15 M Tris-HCl buffer (pH 9.0), at 20°C); Pisum sativum [Tylichova 2010]
- 0.01 mM for N,N,N-trimethyl-4-aminobutyraldehyde (isozyme AMADH1, in 0.15 M Tris-HCl buffer (pH 9.0), at 20°C); Pisum sativum [Tylichova 2010]
- 0.01 mM for N,N,N-trimethyl-4-aminobutyraldehyde (pH 9.0, 37°C); Zea mays [Kopecny 2013]
- 0.011 mM for 3-aminopropanal (pH 9.0, 37°C); Zea mays [Kopecny 2013]
- 0.011 mM for 4-guanidinobutyraldehyde (isozyme AMADH1, in 0.15 M Tris-HCl buffer (pH 9.0), at 20°C); Pisum sativum [Tylichova 2010]
- 0.011 mM for 4-guanidinobutyraldehyde (pH 9.0, 37°C); Zea mays [Kopecny 2013]
- 0.011 mM for NAD+ (37°C, pH 8.7); Avena sativa [Livingstone 2002]
- 0.013 mM for 4-guanidinobutyraldehyde (37°C, pH 8.7); Avena sativa [Livingstone 2002]
- 0.013 mM for propionaldehyde (constant substrate 1 mM NAD+); Rattus norvegicus [Testore 1995]
- 0.013 mM for Valeraldehyde; Pseudomonas putida [Yorifuji 1986]
- 0.0132 mM for NAD+ (with 4-aminobutanal, pH 8.5, 22°C, recombinant enzyme); Arabidopsis thaliana [Zarei 2016]
- 0.014 mM for Betaine aldehyde (pH 9.0, 37°C); Zea mays [Kopecny 2013]
- 0.0144 mM for 4-aminobutanal (pH 8.5, 22°C, recombinant enzyme); Arabidopsis thaliana [Zarei 2016]
- 0.0148 mM for 3-aminopropionaldehyde (pH 8.0, 30°C, recombinant isozyme LrAMADH1); Lycium ruthenicum [Liu 2018]
- 0.015 mM for 4-aminobutanal; Pseudomonas fluorescens [Jakoby 1962]
- 0.016 mM for 3-aminopropanal (pH 9.8, temperature not specified in the publication, isozyme MdAMADH1); Malus domestica [Zarei 2015]
- 0.016 mM for Butyraldehyde; Pseudomonas putida [Yorifuji 1986]
- 0.016 mM for Isobutyraldehyde (constant substrate 1 mM NAD+); Rattus norvegicus [Testore 1995]
- 0.016 mM for N,N,N-trimethyl-4-aminobutyraldehyde (pH 9.0, 37°C); Zea mays [Kopecny 2013]
- 0.017 mM for N,N,N-trimethyl-4-aminobutyraldehyde (pH 9.0, 37°C); Solanum lycopersicum [Kopecny 2013]
- 0.0173 mM for 4-aminobutanal (pH 9.5, 22°C, recombinant enzyme); Arabidopsis thaliana [Zarei 2016]
- 0.018 mM for 4-Aminobutyraldehyde (250 mM phosphate preparation, constant substrate 1 mM NAD+); Rattus norvegicus [Testore 1999]
- 0.018 mM for DELTA1-pyrroline; Escherichia coli [Prieto-Santos 1986]
- 0.02006 mM for NAD+; Glycine max [Kang 1994]
- 0.0208 mM for NAD+ (with 3-aminopropanal, pH 8.5, 22°C, recombinant enzyme); Arabidopsis thaliana [Zarei 2016]
- 0.021 mM for N,N,N-trimethyl-4-aminobutyraldehyde (isozyme AMADH2, in 0.15 M Tris-HCl buffer (pH 9.0), at 20°C); Pisum sativum [Tylichova 2010]
- 0.022 mM for 4-guanidinobutyraldehyde (pH 9.0, 37°C); Solanum lycopersicum [Kopecny 2013]
- 0.0225 mM for putrescine; Escherichia coli [Prieto-Santos 1986]
- 0.0251 mM for 3-aminopropanal (pH 8.5, 22°C, recombinant enzyme); Arabidopsis thaliana [Zarei 2016]
- 0.0259 mM for 3-aminopropionaldehyde (pH 8.0, 30°C, recombinant isozyme LrAMADH1); Lycium ruthenicum [Liu 2018]
- 0.026 mM for 4-aminobutanal (pH 9.0, 37°C); Zea mays [Kopecny 2013]
- 0.02612 mM for 4-Aminobutyraldehyde; Glycine max [Kang 1994]
- 0.028 mM for 4-aminobutanal (pH 9.0, 37°C); Zea mays [Kopecny 2013]
- 0.029 mM for 4-Aminobutyraldehyde (isozyme AMADH2, in 0.15 M Tris-HCl buffer (pH 9.0), at 20°C); Pisum sativum [Tylichova 2010]
- 0.029 mM for Betaine aldehyde (pH 9.0, 37°C); Zea mays [Kopecny 2013]
- 0.0312 mM for 4-Aminobutyraldehyde (pH 8.0, 30°C, recombinant isozyme LrAMADH1); Lycium ruthenicum [Liu 2018]
- 0.0313 mM for DELTA1-pyrroline; Escherichia coli [Prieto 1987]
- 0.0338 mM for NAD+ (pH 9.8, temperature not specified in the publication, isozyme MdAMADH1); Malus domestica [Zarei 2015]
- 0.037 mM for NAD+; Escherichia coli [Prieto-Santos 1986]
- 0.0392 mM for 3-adipylaminopropanal (isozyme PsAMADH 2, pH 9.0, 30°C); Pisum sativum [Froemmel 2015]
- 0.04 mM for NAD+; Pseudomonas fluorescens [Jakoby 1962]
- 0.04 mM for NAD+ (isozyme AMADH1, in 0.15 M Tris-HCl buffer (pH 9.0), at 20°C); Pisum sativum [Tylichova 2010]
- 0.041 mM for 3-aminopropanal (pH 9.0, 37°C); Solanum lycopersicum [Kopecny 2013]
- 0.041 mM for 4-Aminobutyraldehyde (0.1 M Tris-HCl pH 7.5, 1 mM NAD+, 25°C); Escherichia coli [Samsonova 2005]
- 0.0459 mM for 4-aminobutanal (isozyme PsAMADH 2, pH 9.0, 30°C); Pisum sativum [Froemmel 2015]
- 0.05 mM for 4-pyridine carboxaldehyde (pH 9.0, 37°C); Solanum lycopersicum [Kopecny 2013]
- 0.0538 mM for NAD+; Escherichia coli [Prieto 1987]
- 0.054 mM for 4-aminobutanal (pH 9.0, 37°C); Solanum lycopersicum [Kopecny 2013]
- 0.054 mM for acetaldehyde (250 mM phosphate preparation, constant substrate 1 mM NAD+); Rattus norvegicus [Testore 1999]
- 0.055 mM for NAD+ (isozyme AMADH2, in 0.15 M Tris-HCl buffer (pH 9.0), at 20°C); Pisum sativum [Tylichova 2010]
- 0.059 mM for 4-aminobutanal (pH 9.0, 37°C); Zea mays [Kopecny 2013]
- 0.065 mM for 4-Aminobutyraldehyde; Arthrobacter sp. [Tanaka Dagger 2002]
- 0.0651 mM for 3-propionylaminopropanal (isozyme PsAMADH 2, pH 9.0, 30°C); Pisum sativum [Froemmel 2015]
- 0.07 mM for NAD+ (constant substrate 2 mM 4-aminobutyraldehyde); Rattus norvegicus [Testore 1995]
- 0.0718 mM for 3-aminopropanal (isozyme PsAMADH 1, pH 9.0, 30°C); Pisum sativum [Froemmel 2015]
- 0.072 mM for NAD+ (pH 9.0, 37°C); Solanum lycopersicum [Kopecny 2013]
- 0.0736 mM for NAD+ (with 3-aminopropanal, pH 9.5, 22°C, recombinant enzyme); Arabidopsis thaliana [Zarei 2016]
- 0.075 mM for 3-aminopropionaldehyde (isozyme AMADH1, in 0.15 M Tris-HCl buffer (pH 9.0), at 20°C); Pisum sativum [Tylichova 2010]
- 0.079 mM for NAD+ (pH 9.0, 37°C); Zea mays [Kopecny 2013]
- 0.081 mM for 4-Aminobutyraldehyde (400 mM phosphate preparation, constant substrate 1 mM NAD+); Rattus norvegicus [Testore 1999]
- 0.0828 mM for NAD+ (pH 9.8, temperature not specified in the publication, isozyme MdAMADH2); Malus domestica [Zarei 2015]
- 0.083 mM for 4-Aminobutyraldehyde; Rattus norvegicus [Tago 1982]
- 0.0848 mM for 4-aminobutanal (pH 9.8, temperature not specified in the publication, isozyme MdAMADH1); Malus domestica [Zarei 2015]
- 0.085 mM for 4-guanidinobutyraldehyde; Arthrobacter sp. [Tanaka Dagger 2002]
- 0.085 mM for 4-guanidinobutyraldehyde (pH 9.0, 37°C); Solanum lycopersicum [Kopecny 2013]
- 0.086 mM for NAD+ (pH 9.0, 37°C); Zea mays [Kopecny 2013]
- 0.086 mM for NAD+ (with 4-aminobutanal, pH 9.5, 22°C, recombinant enzyme); Arabidopsis thaliana [Zarei 2016]
- 0.089 mM for NAD+ (pH 9.0, 37°C); Solanum lycopersicum [Kopecny 2013]
- 0.091 mM for NAD+ (pH 9.0, 37°C); Zea mays [Kopecny 2013]
- 0.0927 mM for 4-propionylaminobutanal (isozyme PsAMADH 2, pH 9.0, 30°C); Pisum sativum [Froemmel 2015]
- 0.0935 mM for 2-methyl-3-propionylaminopropanal (isozyme PsAMADH 2, pH 9.0, 30°C); Pisum sativum [Froemmel 2015]
- 0.098 mM for 3-aminopropanal (pH 9.0, 37°C); Zea mays [Kopecny 2013]
- 0.109 mM for 3-acetaminopropanal (isozyme PsAMADH 2, pH 9.0, 30°C); Pisum sativum [Froemmel 2015]
- 0.109 mM for 4-Aminobutyraldehyde (constant substrate 1 mM NAD+); Rattus norvegicus [Testore 1995]
- 0.111 mM for acetaldehyde (constant substrate 1 mM NAD+); Rattus norvegicus [Testore 1995]
- 0.12 mM for 3-valerylaminopropanal (isozyme PsAMADH 1, pH 9.0, 30°C); Pisum sativum [Froemmel 2015]
- 0.13 mM for 3-methyl-3-butyrylaminopropanal (isozyme PsAMADH 2, pH 9.0, 30°C); Pisum sativum [Froemmel 2015]
- 0.13 mM for 4-guanidinobutyraldehyde (pH 9.5); Pseudomonas putida [Yorifuji 1986]
- 0.137 mM for 3-methyl-3-butyrylaminopropanal (isozyme PsAMADH 1, pH 9.0, 30°C); Pisum sativum [Froemmel 2015]
- 0.141 mM for N,N,N-trimethyl-4-aminobutyraldehyde (pH 9.0, 37°C); Solanum lycopersicum [Kopecny 2013]
- 0.15 mM for 3-aminopropionaldehyde; Arthrobacter sp. [Tanaka Dagger 2002]
- 0.15 mM for NAD+; Pseudomonas putida [Vanderbilt 1975]
- 0.153 mM for 4-aminobutanal (isozyme PsAMADH 1, pH 9.0, 30°C); Pisum sativum [Froemmel 2015]
- 0.16 mM for 4-aminobutanal (pH 9.8, temperature not specified in the publication, isozyme MdAMADH2); Malus domestica [Zarei 2015]
- 0.16 mM for 4-guanidinobutyraldehyde (pH 8.0); Pseudomonas putida [Yorifuji 1986]
- 0.17 mM for 4-Aminobutyraldehyde (isozyme AMADH1, in 0.15 M Tris-HCl buffer (pH 9.0), at 20°C); Pisum sativum [Tylichova 2010]
- 0.183 mM for 2-methyl-3-propionylaminopropanal (isozyme PsAMADH 1, pH 9.0, 30°C); Pisum sativum [Froemmel 2015]
- 0.186 mM for NAD+ (constant substrate 0.1 mM capronaldehyde); Rattus norvegicus [Testore 1995]
- 0.189 mM for 2-methyl-4-propionylaminobutanal (isozyme PsAMADH 2, pH 9.0, 30°C); Pisum sativum [Froemmel 2015]
- 0.196 mM for Butyraldehyde (0.1 M Tris-HCl pH 7.5, 1 mM NAD+, 25°C); Escherichia coli [Samsonova 2005]
- 0.2 mM for 5-Aminovaleraldehyde; Pseudomonas putida [Yorifuji 1986]
- 0.226 mM for 3-butyrylaminopropanal (isozyme PsAMADH 2, pH 9.0, 30°C); Pisum sativum [Froemmel 2015]
- 0.227 mM for 3-butyrylaminopropanal (isozyme PsAMADH 1, pH 9.0, 30°C); Pisum sativum [Froemmel 2015]
- 0.242 mM for 4-acetaminobutanal (isozyme PsAMADH 2, pH 9.0, 30°C); Pisum sativum [Froemmel 2015]
- 0.252 mM for Succinic semialdehyde (400 mM phosphate preparation, constant substrate 1 mM NAD+); Rattus norvegicus [Testore 1999]
- 0.256 mM for NAD+ (constant substrate 0.2 mM isotbutyraldehyde); Rattus norvegicus [Testore 1995]
- 0.26 mM for 4-Aminobutyraldehyde (pH 8.0); Pseudomonas putida [Yorifuji 1986]
- 0.26 mM for 4-guanidinobutyraldehyde; Pseudomonas putida [Vanderbilt 1975]
- 0.264 mM for 4-butyrylaminobutanal (isozyme PsAMADH 2, pH 9.0, 30°C); Pisum sativum [Froemmel 2015]
- 0.266 mM for 2,2-dimethyl-3-propionylaminopropanal (isozyme PsAMADH 1, pH 9.0, 30°C); Pisum sativum [Froemmel 2015]
- 0.268 mM for 3-acetaminopropanal (isozyme PsAMADH 1, pH 9.0, 30°C); Pisum sativum [Froemmel 2015]
- 0.271 mM for 3-valerylaminopropanal (isozyme PsAMADH 2, pH 9.0, 30°C); Pisum sativum [Froemmel 2015]
- 0.278 mM for 4-aminobutanal (pH 9.0, 37°C); Solanum lycopersicum [Kopecny 2013]
- 0.285 mM for Betaine aldehyde (250 mM phosphate preparation, constant substrate 1 mM NAD+); Rattus norvegicus [Testore 1999]
- 0.304 mM for 4-valerylaminobutanal (isozyme PsAMADH 2, pH 9.0, 30°C); Pisum sativum [Froemmel 2015]
- 0.316 mM for 3-pyridine carboxaldehyde (pH 9.0, 37°C); Solanum lycopersicum [Kopecny 2013]
- 0.327 mM for 4-propionylaminobutanal (isozyme PsAMADH 1, pH 9.0, 30°C); Pisum sativum [Froemmel 2015]
- 0.361 mM for 3-methyl-3-butyrylaminopropanal (isozyme PsAMADH 1, pH 9.0, 30°C); Pisum sativum [Froemmel 2015]
- 0.366 mM for 2-methyl-3-butyrylaminopropanal (isozyme PsAMADH 1, pH 9.0, 30°C); Pisum sativum [Froemmel 2015]
- 0.397 mM for 2-methyl-3-butyrylaminopropanal (isozyme PsAMADH 2, pH 9.0, 30°C); Pisum sativum [Froemmel 2015]
- 0.431 mM for 3-adipylaminopropanal (isozyme PsAMADH 1, pH 9.0, 30°C); Pisum sativum [Froemmel 2015]
- 0.46 mM for 3-aminopropanal (pH 9.5, 22°C, recombinant enzyme); Arabidopsis thaliana [Zarei 2016]
- 0.469 mM for 2-methyl-3-butyrylaminopropanal (isozyme PsAMADH 2, pH 9.0, 30°C); Pisum sativum [Froemmel 2015]
- 0.477 mM for 2,2-dimethyl-3-propionylaminopropanal (isozyme PsAMADH 2, pH 9.0, 30°C); Pisum sativum [Froemmel 2015]
- 0.48 mM for NAD+; Rattus norvegicus [Tago 1982]
- 0.49-2 mM for 3-propionylaminopropanal (isozyme PsAMADH 1, pH 9.0, 30°C); Pisum sativum [Froemmel 2015]
- 0.5 mM for 4-Aminobutyraldehyde (E2 isozyme); Homo sapiens [Kurys 1993]
- 0.506 mM for 2,2-dimethyl-4-propionylaminobutanal (isozyme PsAMADH 2, pH 9.0, 30°C); Pisum sativum [Froemmel 2015]
- 0.516 mM for 4-acetaminobutanal (isozyme PsAMADH 1, pH 9.0, 30°C); Pisum sativum [Froemmel 2015]
- 0.525 mM for 2-methyl-4-propionylaminobutanal (isozyme PsAMADH 1, pH 9.0, 30°C); Pisum sativum [Froemmel 2015]
- 0.531 mM for 3-methyl-3-butyrylaminopropanal (isozyme PsAMADH 2, pH 9.0, 30°C); Pisum sativum [Froemmel 2015]
- 0.629 mM for 4-valerylaminobutanal (isozyme PsAMADH 1, pH 9.0, 30°C); Pisum sativum [Froemmel 2015]
- 0.638 mM for 2-methyl-3-butyrylaminopropanal (isozyme PsAMADH 1, pH 9.0, 30°C); Pisum sativum [Froemmel 2015]
- 0.738 mM for 4-butyrylaminobutanal (isozyme PsAMADH 1, pH 9.0, 30°C); Pisum sativum [Froemmel 2015]
- 0.8 mM for 4-Aminobutyraldehyde (E1 isozyme); Homo sapiens [Kurys 1993]
- 0.83 mM for 4-Aminobutyraldehyde (pH 9.5); Pseudomonas putida [Yorifuji 1986]
- 0.886 mM for NAD+ (constant substrate 2 mM acetaldehyde); Rattus norvegicus [Testore 1995]
- 1.42 mM for 2,2-dimethyl-4-aminobutanal (isozyme PsAMADH 1, pH 9.0, 30°C); Pisum sativum [Froemmel 2015]
- 2.051 mM for Betaine aldehyde (pH 9.0, 37°C); Solanum lycopersicum [Kopecny 2013]
- 5.428 mM for Succinic semialdehyde (250 mM phosphate preparation, constant substrate 1 mM NAD+); Rattus norvegicus [Testore 1999]
- 6.9 mM for acetaldehyde (400 mM phosphate preparation, constant substrate 1 mM NAD+); Rattus norvegicus [Testore 1999]

kcat:
- 0.07 s-1 for Betaine aldehyde (pH 9.0, 37°C); Zea mays [Kopecny 2013]
- 0.3 s-1 for Butyraldehyde (0.1 M Tris-HCl pH 7.5, 1 mM NAD+, 25°C); Escherichia coli [Samsonova 2005]
- 0.6 s-1 for Betaine aldehyde (pH 9.0, 37°C); Zea mays [Kopecny 2013]
- 1 s-1 for 3-aminopropionaldehyde (pH 8.0, 30°C, recombinant isozyme LrAMADH1); Lycium ruthenicum [Liu 2018]
- 1 s-1 for Betaine aldehyde (pH 9.0, 37°C); Solanum lycopersicum [Kopecny 2013]
- 1.03 s-1 for 3-adipylaminopropanal (isozyme PsAMADH 1, pH 9.0, 30°C); Pisum sativum [Froemmel 2015]
- 1.05 s-1 for 4-valerylaminobutanal (isozyme PsAMADH 1, pH 9.0, 30°C); Pisum sativum [Froemmel 2015]
- 1.13 s-1 for 4-Aminobutyraldehyde (pH 8.0, 30°C, recombinant isozyme LrAMADH1); Lycium ruthenicum [Liu 2018]
- 1.2 s-1 for 2-methyl-3-butyrylaminopropanal (isozyme PsAMADH 1, pH 9.0, 30°C); Pisum sativum [Froemmel 2015]
- 1.2 s-1 for 4-aminobutanal (pH 9.0, 37°C); Zea mays [Kopecny 2013]
- 1.22 s-1 for 3-methyl-3-butyrylaminopropanal (isozyme PsAMADH 1, pH 9.0, 30°C); Pisum sativum [Froemmel 2015]
- 1.24 s-1 for 3-methyl-3-butyrylaminopropanal (isozyme PsAMADH 1, pH 9.0, 30°C); Pisum sativum [Froemmel 2015]
- 1.32 s-1 for 4-Aminobutyraldehyde (pH 8.0, 30°C, recombinant isozyme LrAMADH1); Lycium ruthenicum [Liu 2018]
- 1.39 s-1 for 4-butyrylaminobutanal (isozyme PsAMADH 2, pH 9.0, 30°C); Pisum sativum [Froemmel 2015]
- 1.4 s-1 for 4-pyridine carboxaldehyde (pH 9.0, 37°C); Solanum lycopersicum [Kopecny 2013]
- 1.41 s-1 for 2,2-dimethyl-3-propionylaminopropanal (isozyme PsAMADH 1, pH 9.0, 30°C); Pisum sativum [Froemmel 2015]
- 1.56 s-1 for 2-methyl-3-butyrylaminopropanal (isozyme PsAMADH 2, pH 9.0, 30°C); Pisum sativum [Froemmel 2015]
- 1.6 s-1 for 4-butyrylaminobutanal (isozyme PsAMADH 1, pH 9.0, 30°C); Pisum sativum [Froemmel 2015]
- 1.6 s-1 for 4-guanidinobutyraldehyde (pH 9.0, 37°C); Zea mays [Kopecny 2013]
- 1.63 s-1 for 4-propionylaminobutanal (isozyme PsAMADH 2, pH 9.0, 30°C); Pisum sativum [Froemmel 2015]
- 1.65 s-1 for 4-propionylaminobutanal (isozyme PsAMADH 1, pH 9.0, 30°C); Pisum sativum [Froemmel 2015]
- 1.7 s-1 for 4-aminobutanal (pH 9.0, 37°C); Zea mays [Kopecny 2013]
- 1.7 s-1 for 4-guanidinobutyraldehyde (pH 9.0, 37°C); Zea mays [Kopecny 2013]
- 1.93 s-1 for 4-valerylaminobutanal (isozyme PsAMADH 2, pH 9.0, 30°C); Pisum sativum [Froemmel 2015]
- 10.3 s-1 for 3-aminopropanal (pH 9.0, 37°C); Zea mays [Kopecny 2013]
- 10.8 s-1 for N,N,N-trimethyl-4-aminobutyraldehyde (pH 9.0, 37°C); Zea mays [Kopecny 2013]
- 11 s-1 for 3-valerylaminopropanal (isozyme PsAMADH 2, pH 9.0, 30°C); Pisum sativum [Froemmel 2015]
- 11.1 s-1 for 3-aminopropanal (pH 9.0, 37°C); Zea mays [Kopecny 2013]
- 11.8 s-1 for 3-aminopropanal (pH 9.0, 37°C); Zea mays [Kopecny 2013]
- 12.1 s-1 for 2-methyl-3-butyrylaminopropanal (isozyme PsAMADH 2, pH 9.0, 30°C); Pisum sativum [Froemmel 2015]
- 13.9 s-1 for 3-acetaminopropanal (isozyme PsAMADH 2, pH 9.0, 30°C); Pisum sativum [Froemmel 2015]
- 14.4 s-1 for 2,2-dimethyl-3-propionylaminopropanal (isozyme PsAMADH 2, pH 9.0, 30°C); Pisum sativum [Froemmel 2015]
- 2 s-1 for N,N,N-trimethyl-4-aminobutyraldehyde (pH 9.0, 37°C); Solanum lycopersicum [Kopecny 2013]
- 2.02 s-1 for 3-valerylaminopropanal (isozyme PsAMADH 1, pH 9.0, 30°C); Pisum sativum [Froemmel 2015]
- 2.03 s-1 for 2-methyl-3-propionylaminopropanal (isozyme PsAMADH 1, pH 9.0, 30°C); Pisum sativum [Froemmel 2015]
- 2.2 s-1 for 3-pyridine carboxaldehyde (pH 9.0, 37°C); Solanum lycopersicum [Kopecny 2013]
- 2.32 s-1 for 2-methyl-4-propionylaminobutanal (isozyme PsAMADH 1, pH 9.0, 30°C); Pisum sativum [Froemmel 2015]
- 2.38 s-1 for 3-aminopropionaldehyde (pH 8.0, 30°C, recombinant isozyme LrAMADH1); Lycium ruthenicum [Liu 2018]
- 2.41 s-1 for 3-butyrylaminopropanal (isozyme PsAMADH 1, pH 9.0, 30°C); Pisum sativum [Froemmel 2015]
- 2.49 s-1 for 4-acetaminobutanal (isozyme PsAMADH 1, pH 9.0, 30°C); Pisum sativum [Froemmel 2015]
- 2.5 s-1 for 4-aminobutanal (pH 9.0, 37°C); Solanum lycopersicum [Kopecny 2013]
- 2.84 s-1 for 4-acetaminobutanal (isozyme PsAMADH 2, pH 9.0, 30°C); Pisum sativum [Froemmel 2015]
- 2.87 s-1 for 2-methyl-3-butyrylaminopropanal (isozyme PsAMADH 1, pH 9.0, 30°C); Pisum sativum [Froemmel 2015]
- 3.02 s-1 for 4-aminobutanal (isozyme PsAMADH 2, pH 9.0, 30°C); Pisum sativum [Froemmel 2015]
- 3.1 s-1 for 4-aminobutanal (isozyme PsAMADH 1, pH 9.0, 30°C); Pisum sativum [Froemmel 2015]
- 3.2 s-1 for 2,2-dimethyl-4-aminobutanal (isozyme PsAMADH 1, pH 9.0, 30°C); Pisum sativum [Froemmel 2015]
- 3.4 s-1 for 3-propionylaminopropanal (isozyme PsAMADH 1, pH 9.0, 30°C); Pisum sativum [Froemmel 2015]
- 3.6 s-1 for N,N,N-trimethyl-4-aminobutyraldehyde (pH 9.0, 37°C); Solanum lycopersicum [Kopecny 2013]
- 3.61 s-1 for 3-acetaminopropanal (isozyme PsAMADH 1, pH 9.0, 30°C); Pisum sativum [Froemmel 2015]
- 3.65 s-1 for 3-aminopropanal (isozyme PsAMADH 1, pH 9.0, 30°C); Pisum sativum [Froemmel 2015]
- 3.9 s-1 for 4-guanidinobutyraldehyde (pH 9.0, 37°C); Solanum lycopersicum [Kopecny 2013]
- 4.08 s-1 for 2-methyl-4-propionylaminobutanal (isozyme PsAMADH 2, pH 9.0, 30°C); Pisum sativum [Froemmel 2015]
- 4.3 s-1 for 4-aminobutanal (pH 9.0, 37°C); Zea mays [Kopecny 2013]
- 4.5 s-1 for 4-guanidinobutyraldehyde (pH 9.0, 37°C); Solanum lycopersicum [Kopecny 2013]
- 5 s-1 for 4-guanidinobutyraldehyde (pH 9.0, 37°C); Zea mays [Kopecny 2013]
- 5.1 s-1 for N,N,N-trimethyl-4-aminobutyraldehyde (pH 9.0, 37°C); Zea mays [Kopecny 2013]
- 5.2 s-1 for 4-aminobutanal (pH 9.0, 37°C); Solanum lycopersicum [Kopecny 2013]
- 5.7 s-1 for N,N,N-trimethyl-4-aminobutyraldehyde (pH 9.0, 37°C); Zea mays [Kopecny 2013]
- 5.8 s-1 for 2,2-dimethyl-4-propionylaminobutanal (isozyme PsAMADH 2, pH 9.0, 30°C); Pisum sativum [Froemmel 2015]
- 6 s-1 for 3-aminopropanal (pH 9.0, 37°C); Solanum lycopersicum [Kopecny 2013]
- 6.49 s-1 for 2-methyl-3-propionylaminopropanal (isozyme PsAMADH 2, pH 9.0, 30°C); Pisum sativum [Froemmel 2015]
- 6.84 s-1 for 3-methyl-3-butyrylaminopropanal (isozyme PsAMADH 2, pH 9.0, 30°C); Pisum sativum [Froemmel 2015]
- 7.7 s-1 for 4-Aminobutyraldehyde (0.1 M Tris-HCl pH 7.5, 1 mM NAD+, 25°C); Escherichia coli [Samsonova 2005]
- 7.72 s-1 for 3-propionylaminopropanal (isozyme PsAMADH 2, pH 9.0, 30°C); Pisum sativum [Froemmel 2015]
- 8.13 s-1 for 3-butyrylaminopropanal (isozyme PsAMADH 2, pH 9.0, 30°C); Pisum sativum [Froemmel 2015]
- 8.2 s-1 for 3-aminopropanal (pH 9.0, 37°C); Solanum lycopersicum [Kopecny 2013]
- 8.78 s-1 for 3-adipylaminopropanal (isozyme PsAMADH 2, pH 9.0, 30°C); Pisum sativum [Froemmel 2015]
- 9.42 s-1 for 3-aminopropanal (isozyme PsAMADH 2, pH 9.0, 30°C); Pisum sativum [Froemmel 2015]
- 9.54 s-1 for 3-methyl-3-butyrylaminopropanal (isozyme PsAMADH 2, pH 9.0, 30°C); Pisum sativum [Froemmel 2015]

kcat/KM:
- 0.46 mM-1 s-1 for Betaine aldehyde (pH 9.0, 37°C); Solanum lycopersicum [Kopecny 2013]
- 1000 mM-1 s-1 for 3-aminopropanal (pH 9.0, 37°C); Zea mays [Kopecny 2013]
- 1030 mM-1 s-1 for 4-aminobutanal (pH 8.5, 22°C, recombinant enzyme); Arabidopsis thaliana [Zarei 2016]
- 110 mM-1 s-1 for 3-aminopropanal (pH 9.0, 37°C); Zea mays [Kopecny 2013]
- 1300 mM-1 s-1 for 3-aminopropanal (pH 9.0, 37°C); Zea mays [Kopecny 2013]
- 14 mM-1 s-1 for N,N,N-trimethyl-4-aminobutyraldehyde (pH 9.0, 37°C); Solanum lycopersicum [Kopecny 2013]
- 150 mM-1 s-1 for 3-aminopropanal (pH 9.0, 37°C); Solanum lycopersicum [Kopecny 2013]
- 150 mM-1 s-1 for NAD+ (with 4-aminobutanal, pH 9.5, 22°C, recombinant enzyme); Arabidopsis thaliana [Zarei 2016]
- 180 mM-1 s-1 for 4-guanidinobutyraldehyde (pH 9.0, 37°C); Solanum lycopersicum [Kopecny 2013]
- 19 mM-1 s-1 for 4-aminobutanal (pH 9.0, 37°C); Solanum lycopersicum [Kopecny 2013]
- 2.3 mM-1 s-1 for Betaine aldehyde (pH 9.0, 37°C); Zea mays [Kopecny 2013]
- 20 mM-1 s-1 for 3-aminopropanal (pH 9.5, 22°C, recombinant enzyme); Arabidopsis thaliana [Zarei 2016]
- 210 mM-1 s-1 for N,N,N-trimethyl-4-aminobutyraldehyde (pH 9.0, 37°C); Solanum lycopersicum [Kopecny 2013]
- 260 mM-1 s-1 for NAD+ (with 4-aminobutanal, pH 8.5, 22°C, recombinant enzyme); Arabidopsis thaliana [Zarei 2016]
- 28 mM-1 s-1 for 4-pyridine carboxaldehyde (pH 9.0, 37°C); Solanum lycopersicum [Kopecny 2013]
- 286.8 mM-1 s-1 for 4-Aminobutyraldehyde (pH 8.0, 30°C, recombinant isozyme LrAMADH1); Lycium ruthenicum [Liu 2018]
- 350 mM-1 s-1 for 4-guanidinobutyraldehyde (pH 9.0, 37°C); Zea mays [Kopecny 2013]
- 40 mM-1 s-1 for NAD+ (with 3-aminopropanal, pH 8.5, 22°C, recombinant enzyme); Arabidopsis thaliana [Zarei 2016]
- 42 mM-1 s-1 for 4-aminobutanal (pH 9.0, 37°C); Zea mays [Kopecny 2013]
- 42.3 mM-1 s-1 for 4-Aminobutyraldehyde (pH 8.0, 30°C, recombinant isozyme LrAMADH1); Lycium ruthenicum [Liu 2018]
- 45 mM-1 s-1 for Betaine aldehyde (pH 9.0, 37°C); Zea mays [Kopecny 2013]
- 450 mM-1 s-1 for 4-guanidinobutyraldehyde (pH 9.0, 37°C); Zea mays [Kopecny 2013]
- 46 mM-1 s-1 for 4-aminobutanal (pH 9.0, 37°C); Solanum lycopersicum [Kopecny 2013]
- 520 mM-1 s-1 for 4-guanidinobutyraldehyde (pH 9.0, 37°C); Zea mays [Kopecny 2013]
- 53 mM-1 s-1 for 4-guanidinobutyraldehyde (pH 9.0, 37°C); Solanum lycopersicum [Kopecny 2013]
- 570 mM-1 s-1 for N,N,N-trimethyl-4-aminobutyraldehyde (pH 9.0, 37°C); Zea mays [Kopecny 2013]
- 6.9 mM-1 s-1 for 3-pyridine carboxaldehyde (pH 9.0, 37°C); Solanum lycopersicum [Kopecny 2013]
- 60 mM-1 s-1 for 3-aminopropanal (pH 8.5, 22°C, recombinant enzyme); Arabidopsis thaliana [Zarei 2016]
- 60 mM-1 s-1 for NAD+ (with 3-aminopropanal, pH 9.5, 22°C, recombinant enzyme); Arabidopsis thaliana [Zarei 2016]
- 65 mM-1 s-1 for 4-aminobutanal (pH 9.0, 37°C); Zea mays [Kopecny 2013]
- 67.6 mM-1 s-1 for 3-aminopropionaldehyde (pH 8.0, 30°C, recombinant isozyme LrAMADH1); Lycium ruthenicum [Liu 2018]
- 680 mM-1 s-1 for N,N,N-trimethyl-4-aminobutyraldehyde (pH 9.0, 37°C); Zea mays [Kopecny 2013]
- 72 mM-1 s-1 for 4-aminobutanal (pH 9.0, 37°C); Zea mays [Kopecny 2013]
- 820 mM-1 s-1 for 4-aminobutanal (pH 9.5, 22°C, recombinant enzyme); Arabidopsis thaliana [Zarei 2016]
- 840 mM-1 s-1 for N,N,N-trimethyl-4-aminobutyraldehyde (pH 9.0, 37°C); Zea mays [Kopecny 2013]
- 91.89 mM-1 s-1 for 3-aminopropionaldehyde (pH 8.0, 30°C, recombinant isozyme LrAMADH1); Lycium ruthenicum [Liu 2018]
- 910 mM-1 s-1 for 3-aminopropanal (pH 9.0, 37°C); Solanum lycopersicum [Kopecny 2013]

References:
[Jakoby 1962] Jakoby, W.B. Enzymes of gamma-aminobutyrate metabolism (bacterial) (1962), Methods Enzymol., 5, 765-778.
[Prieto 1987] Prieto, M.I.; Martin, J.; Balana-Fouce, R.; Garrido-Pertierra, A. Properties of gamma-aminobutyraldehyde dehydrogenase from Escherichia coli (1987), Biochimie, 69, 1161-1168.
[Tago 1982] Tago, K.; Kurioka, S.; Matsuda, M. 4-Aminobutyraldehyde dehydrogenase activity in rat brain (1982), J. Neurochem., 39, 803-809.
[Yorifuji 1986] Yorifuji, T.; Koike, K.; Sakurai, T.; Yokoyama, K. 4-Aminobutyraldehyde and 4-guanidinobutyraldehyde dehydrogenase for arginine degradation in Pseudomonas putida (1986), Agric. Biol. Chem., 50, 2009-2016.
[Prieto-Santos 1986] Prieto-Santos, M.I.; Martin-Checa, J.; Balane-Fouce, R.; Garrido-Pertierra, A. A pathway for putrescine catabolism in Escherichia coli (1986), Biochim. Biophys. Acta, 880, 242-244.
[Vanderbilt 1975] Vanderbilt, A.S.; Gaby, N.S.; Rodwell, V.W. Intermediates and enzymes between alpha-ketoarginine and gamma-guanidinobutyrate in the L-arginine catabolic pathway of Pseudomonas putida (1975), J. Biol. Chem., 250, 5322-5329.
[Kurys 1993] Kurys, G.; Shah, P.C.; Kikonyogo, A.; Reed, D.; Ambroziak, W.; Pietruzko, R. Human aldehyde dehydrogenase, cDNA cloning and primary structure of the enzyme that catalyzes dehydrogenation of 4-aminobutyraldehyde (1993), Eur. J. Biochem., 218, 311-320.
[Kang 1994] Kang, H.; Cho, Y.D. The kinetic mechanism and chemical modification of gamma-aminobutyraldehyde dehydrogenase from soybean (glycine max) axes (1994), Korean Biochem. J., 27, 526-533.
[Testore 1995] Testore, G.; Colombatto, S.; Silvagno, F.; Bedino, S. Purification and kinetic characterization of gamma-aminobutyraldehyde dehydrogenase from rat liver (1995), Int. J. Biochem. Cell Biol., 27, 1201-1210.
[Testore 1999] Testore, G.; Cravanzola, C.; Bedino, S. Aldehyde dehydrogenase from rat intestinal mucosa: purification and characterization of an isozyme with high affinity for gamma-aminobutyraldehyde (1999), Int. J. Biochem. Cell Biol., 31, 777-786.
[Tanaka Dagger 2002] Tanaka Dagger, K.; Nakai, R.; Sen, K.; Shimizu, E.; Karasawa, D.; Yorifuji, T. Purification and characterization of aminobutyraldehyde dehydrogenase from Arthrobacter Sp. TMP-1 (2002), J. Biochem. Mol. Biol. Biophys., 6, 171-175.
[Livingstone 2002] Livingstone, J.R.; Yoshida, I.; Tarui, Y.; Hirooka, K.; Yamamoto, Y.; Tsutui, N.; Hirasawa, E. Purification and properties of aminoaldehyde dehydrogenase from Avena sativa (2002), J. Plant Res., 115, 393-400.
[Samsonova 2005] Samsonova, N.N.; Smirnov, S.V.; Novikova, A.E.; Ptitsyn, L.R. Identification of Escherichia coli K12 YdcW protein as a gamma-aminobutyraldehyde dehydrogenase (2005), FEBS Lett., 579, 4107-4112.
[Petrivalsky 2007] Petrivalsky, M.; Brauner, F.; Luhova, L.; Gagneul, D.; Sebela, M. Aminoaldehyde dehydrogenase activity during wound healing of mechanically injured pea seedlings (2007), J. Plant Physiol., 164, 1410-1418.
[Tylichova 2010] Tylichova, M.; Kopecny, D.; Morera, S.; Briozzo, P.; Lenobel, R.; Snegaroff, J.; Sebela, M. Structural and functional characterization of plant aminoaldehyde dehydrogenase from Pisum sativum with a broad specificity for natural and synthetic aminoaldehydes (2010), J. Mol. Biol., 396, 870-882.
[Froemmel 2015] Froemmel, J.; Sebela, M.; Demo, G.; Lenobel, R.; Pospisil, T.; Soural, M.; Kopecny, D. N-acyl-omega-aminoaldehydes are efficient substrates of plant aminoaldehyde dehydrogenases (2015), Amino Acids, 47, 175-187 .
[Jorge 2016] Jorge, J.M.; Leggewie, C.; Wendisch, V.F. A new metabolic route for the production of gamma-aminobutyric acid by Corynebacterium glutamicum from glucose (2016), Amino Acids, 48, 2519-2531 .
[Yin 2013] Yin, Y.; Yang, R.; Wu, J.; Gu, Z. Partial purification, characterization and cDNA cloning of aminoaldehyde dehydrogenase in germinated soybean (Glycine max L.) (2013), Eur. Food Res. Technol., 237, 731-738 .
[Zarei 2015] Zarei, A.; Trobacher, C.P.; Shelp, B.J. NAD+-aminoaldehyde dehydrogenase candidates for 4-aminobutyrate (GABA) and beta-alanine production during terminal oxidation of polyamines in apple fruit (2015), FEBS Lett., 589, 2695-2700 .
[Kopecny 2013] Kopecny, D.; Koncitikova, R.; Tylichova, M.; Vigouroux, A.; Moskalikova, H.; Soural, M.; Sebela, M.; Morera, S. Plant ALDH10 family identifying critical residues for substrate specificity and trapping a thiohemiacetal intermediate (2013), J. Biol. Chem., 288, 9491-9507 .
[Zarei 2016] Zarei, A.; Trobacher, C.P.; Shelp, B.J. Arabidopsis aldehyde dehydrogenase 10 family members confer salt tolerance through putrescine-derived 4-aminobutyrate (GABA) production (2016), Sci. Rep., 6, 35115 .
[Liu 2018] Liu, Y.; Song, Y.; Zeng, S.; Patra, B.; Yuan, L.; Wang, Y. Isolation and characterization of a salt stress-responsive betaine aldehyde dehydrogenase in Lycium ruthenicum Murr (2018), Physiol. Plant., 163, 73-87 .